The ATP-binding Cassette (ABC) Superfamily (TC 3.A.1) (part 18 of 20)
============================================================

Transporter Classification Database family. Class 3: Primary Active Transporters; subclass 3.A: P-P-bond-hydrolysis-driven transporters. Superfamily: AAA-ATPase Superfamily. 1075 transport systems.

3.A.1.204.27  Multidrug resistancd protein, ABCG19 (Wbc19), of 725 aas and 6 TMSs with a domain order C-M. Confers resistance to kanamycin (Mentewab and Stewart 2005).
Example: ABCG19 of Arabidopsis thaliana (Mouse-ear cress) [Eukaryota, Viridiplantae]
Substrates: kanamycin, drug
Protein: ABCG19 (Q9M3D6) - ABC transporter G family member 19 - Arabidopsis thaliana (Mouse-ear cress) - 6 TMS - Vacuole membrane / Multi-pass membrane protein

3.A.1.204.28  ABCG25 of 662 aas and 6 TMSs in a C-M domain arrangement. Transports abscisic acid, ABA, a plant hormone that influences developmental processes, including seed and bud dormancy, the control of organ size and stomatal closure (Lefèvre and Boutry 2018).
Example: ABCG25 of Arabidopsis thaliana (Mouse-ear cress) [Eukaryota, Viridiplantae]
Substrates: (+)-abscisic acid
Protein: ABCG25 (Q84TH5) - ABC transporter G family member 25 - Arabidopsis thaliana (Mouse-ear cress) - 7 TMS

3.A.1.204.29  ABCG14 of 648 aas and 6 TMSs in a C + M domain arrangement. May transport cytokinins (Lefèvre and Boutry 2018).
Example: ABCG14 of Arabidopsis thaliana (Mouse-ear cress) [Eukaryota, Viridiplantae]
Substrates: cytokinin
Protein: ABCG14 (Q9C6W5) - ABC transporter G family member 14 - Arabidopsis thaliana (Mouse-ear cress) - 5 TMS - Membrane / Multi-pass membrane protein

3.A.1.204.30  ABCG16 of 736 aas and 6 TMSs in a C-M domain arrangement. Transports jasmonic acid (Lefèvre and Boutry 2018).
Example: ABCG16 of Arabidopsis thaliana (Mouse-ear cress) [Eukaryota, Viridiplantae]
Substrates: jasmonic acid
Protein: ABCG16 (Q9M2V7) - ABC transporter G family member 16 - Arabidopsis thaliana (Mouse-ear cress) - 6 TMS - Membrane / Multi-pass membrane protein

3.A.1.204.31  ABCG6 of 727 aas and 6 TMSs in a CM domain arrangement. This transporter is an ABCG half-transporters that is required for synthesis of an effective suberin barrier in roots and seed coats, while ABCG2 and ABCG20 may serve the same function (Yadav et al. 2014). Seed coats of abcg2 abcg6 abcg20 triple mutant plants had increased permeability to tetrazolium red and decreased suberin content. The root system of triple mutant plants was more permeable to water and salts in a zone complementary to that affected by the Casparian strip. Suberin of mutant roots and seed coats had distorted lamellar structure and reduced proportions of aliphatic components. Root wax from the mutant was deficient in alkylhydroxycinnamate esters (Yadav et al. 2014).
Example: ABCG6 of Arabidopsis thaliana (Mouse-ear cress) [Eukaryota, Viridiplantae]
Protein: ABCG6 (Q9FNB5) - ABC transporter G family member 6 - Arabidopsis thaliana (Mouse-ear cress) - 6 TMS - Membrane / Multi-pass membrane protein

3.A.1.204.32  ABC exporter, ABCG1 of 415 aas and 3 C-terminal TMSs. This sequence may be incomplete, being C-terminally truncated. The protein is necessary of microsporidal infections in the midguts of silkworms (He et al. 2018).
Example: ABCG1 of Nosema bombycis [Eukaryota, Fungi]
Protein: EOB15205.1 - ATP-binding cassette sub-family G member 1 - Nosema bombycis CQ1 - 3 TMS

3.A.1.204.33  Uncharacterized ABC transporter-like protein of 640 aas with a C-terminal membrane domain with 8 putative TMSs in a 2 + 5 + 1 TMS arrangement. This protein is a full length homologue of 3.A.1.204.32 which is C-terminally truncacted. Potential ABCG pigment transporter genes in the swallowtail butterfly, Papilio xuthus, and they control different aspects of body, but not wing, pigmentation (Liu et al. 2021).
Example: UP of Papilio xuthus (Asian swallowtail) [Eukaryota, Metazoa]
Protein: XP_013168256.1 - PREDICTED: ABC transporter-like protein ECU11_1340 - Papilio xuthus - 9 TMS

3.A.1.204.34  Uncharacterized membrane protein of 324 aas with 6 - 8 TMSs with homology to the membrane parts of the proteins listed under TC#s 3.A.1.204.32 and .33.
Example: UP of Nosema pernyi [Eukaryota, Fungi]
Protein: AHW68364 - AHW68364.1 hypothetical protein NP_c37 - Nosema pernyi - 6 TMS

3.A.1.204.35  Uncharacterized membrane protein of 389 aas of 7 - 8 TMSs, homologous to the membrane parts of TC#s 3.A.1.204.32, 33, and 34.
Example: UP of Nosema bombycis [Eukaryota, Fungi]
Protein: EOB12778 - EOB12778.1 hypothetical protein NBO_366g0001 - Nosema bombycis CQ1 - 7 TMS

3.A.1.204.36  AbcG4 of 549 aas and 6 C-terminal TMSs (domain order C-M). Insecticides, including permethrin and other pyrethroids, are exported by ABCG4, which is also up-regulated in response to insecticide treatments (Negri et al. 2019).
Example: AbcG4 of Anopheles stephensi (a mosquito malaria vector) [Eukaryota, Metazoa]
Substrates: permethrin, pyrethroid insecticide
Protein: CDS25233 - CDS25233.1 ABC transporter G family protein 4, partial - Anopheles stephensi - 5 TMS

3.A.1.204.37  ABC transporter, White, of 685 aas and 6 C-terminal TMSs. Loss gave rise to the white phenotype in embryonic eye pigmentation (Sumitani et al. 2005).
Example: White of Athalia rosae (Turnip sawfly) [Eukaryota, Metazoa]
Protein: Q60FC5 - ABC membrane transporter - Athalia rosae (Turnip sawfly) - 5 TMS

3.A.1.204.38  ABC transporter (exporter) of 1109 aas and 7 - 9 TMSs in a 1 + 1 or 2 + 5 or 6 TMS arrangement. It is a phytohormone transporter. Reduction of its gene expression level was linked to the dwarfing phenotype in apple rootstocks. MdABCG28 overexpression promoted shoot growth of atabcg14 mutants (Feng et al. 2019). It is upregulated by low temperature in the pigeon pea (Cajanus cajan) (Niu et al. 2021).
Example: ABCG28 of Malus domestica [Eukaryota, Viridiplantae]
Substrates: plant hormone
Protein: ABCG28 (Q9FF46) - ABC transporter G family member 28 - Arabidopsis thaliana (Mouse-ear cress) - 8 TMS - Membrane / Multi-pass membrane protein

3.A.1.204.39  ABCG2/BCRP1 porter of 656 aas and 6 C-terminal TMSs in a 2 + 3 + 1 TMS arrangement. Expression and regulation by sex steroids in the Harderian gland of the Syrian hamster has been demonstrated (Mares et al. 2019). It may be involved in protoporphyrin IX transport and of other intermediates in heme biosynthesis. This protein is 82% identical to the human otholog (TC# 3.A.1.204.2).
Example: ABCG2 of Mesocricetus auratus [Eukaryota, Metazoa]
Protein: AMA11217.1 - ATP-binding cassette protein G2 - Mesocricetus auratus - 6 TMS

3.A.1.204.40  ABC type G exporter of 961 aas and 8 TMSs in a 1 + 6 + 1 TMS arrangement. Expression of ATP-dependent transporter genes is induced during larval cyst development in protoscoleces (Bai et al. 2020).
Example: ABCG transporter of Echinococcus granulosus. [Eukaryota, Metazoa]
Protein: CDS17040 - CDS17040.1 ATP binding cassette sub family G - Echinococcus granulosus - 8 TMS

3.A.1.204.41  ABCG7 of 725 aas and 6 C-terminal TMSs. This protein is upregulated by drought in pigeon pea (Cajanus cajan) (Niu et al. 2021).
Example: ABCG7 of Arabidopsis thaliana (Mouse-ear cress) [Eukaryota, Viridiplantae]
Protein: ABCG7 (Q9ZU35) - ABC transporter G family member 7 - Arabidopsis thaliana (Mouse-ear cress) - 6 TMS - Membrane / Multi-pass membrane protein

3.A.1.204.42  ABC transporter G family member 10, ABCG10, of 590 aas and 6 C-terminal TMSs. In Medicago truncatula, the ortholog transports 4-coumarate and liquiritigenin, representing key branching points in the phenylpropanoid pathway, and possibly other lignin-derived aromatic compounds such as the phenylpropanoid-derived phytoalexin (Biala et al. 2017).
Example: 3.A.1.205: The Pleiotropic Drug Resistance (PDR) Family (ABCG) [Eukaryota, Viridiplantae, ABCG10 (C-M) of Arabidopsis thaliana (Mouse-ear cress)]
Substrates: 4-coumarate, 4-coumarate, liquiritigenin, (+)-medicarpin, phytoalexin
Protein: ABCG10 (Q9MAH4) - ABC transporter G family member 10 - Arabidopsis thaliana (Mouse-ear cress) - 6 TMS - Membrane / Multi-pass membrane protein

3.A.1.204.43  ABCG! or ABCG2 of 660 aas and 6 C-terminal TMSs (C-M domain order). It may be a cell metabolite exporter (Wunderlich 2022).
Example: ABCG1 of Plasmodium falciparum [Eukaryota, Sar]
Substrates: metabolite
Protein: ABCG2 (Q8ILJ9) - ABC transporter G family member 2 - Plasmodium falciparum (isolate 3D7) - 5 TMS - Membrane / Multi-pass membrane protein

3.A.1.204.44  Drug resistance ABC exporter, NpABC2, of 1092 aas and 8 - 10 TMSs in a 1 (N-terminus) + 1 + 6 - 8 TMS (C-terminus) arrangement. NpABC2 plays a role in the drug resistance of N. parvum and affects its virulence (Chen et al. 2022).
Example: 3.A.1.205: The Pleiotropic Drug Resistance (PDR) Family (ABCG) [Eukaryota, Opisthokonta, NpABC2 of Botryosphaeria parva (strain UCR-NP2) (Grapevine canker fungus) (Neofusicoccum parvum)]
Substrates: drug
Protein: R1GEL2 - Putative abc transporter protein - Botryosphaeria parva (strain UCR-NP2) (Grapevine canker fungus) - 9 TMS - Membrane / Multi-pass membrane protein

3.A.1.204.45  ABC transporter G family member 11; ABCG.11; CUTICULAR DEFECT AND ORGAN FUSION 1 protein; Protein DESPERADO; PERMEABLE LEAVES 1; White-brown complex homolog protein 11, AtWBC11, of 703 aas with 6 TMSs (C-terminal) in a 5 + 1 TMS arrangement. It is involved in cuticle development and prevention of organ fusion (Luo et al. 2007). AbcG transporters are required for export of diverse cuticular lipids (McFarlane et al. 2010). It is required for cuticle, root suberin and pollen coat development by controlling cutin and maybe wax transport to the extracellular matrix (Le Hir et al. 2013). It is also involved in developmental plasticity and stress responses. Together with ABCG9 and ABCG14, it is required for vascular development by regulating lipid/sterol homeostasis (Le Hir et al. 2013). May be a transporter of lignin precursors during tracheary element differentiation (Takeuchi et al. 2018). It is expressed in seedlings, roots, stems, leaves, flowers, and siliques, mostly in epidermis, trichomes, vasculatures and developing tissues (Le Hir et al. 2013).
Example: Eukaryota Viridiplantae, Streptophyta AbcG11 of Arabidopsis thaliana (thale cress) 3.A.1.205: The Pleiotropic Drug Resistance (PDR) Family (ABCG)
Protein: ABCG11 (Q8RXN0) - ABC transporter G family member 11 - Arabidopsis thaliana (Mouse-ear cress) - 7 TMS - Cell membrane / Multi-pass membrane protein

3.A.1.204.46  
Substrates: (+)-abscisic acid
Protein: ABCG24 (Q9MAG3) - ABC transporter G family member 24 - Arabidopsis thaliana (Mouse-ear cress)

3.A.1.204.47  
Protein: QVT92332.1

Subfamily 3.A.1.205: The Pleiotropic Drug Resistance (PDR) Family (ABCG)

3.A.1.205.1  Pleiotropic drug resistance (PDR) exporter; steroid exporter; sporidesmin toxicity suppressor (Sts1); MDR; cyclic nucleotide exporter; amphipathic anion exporter. Its ATPase activity is inhibited by its substrate, clotrimazole; can use ATP, GTP and maybe UTP to drive efflux (Golin et al., 2007). YeastPdr5 (Sts1; Ydr1) of Saccharomyces cerevisiae (P33302)
Substrates: rhodamine 6G, cyclic nucleotide, fluconazole, drug
Protein: PDR5 (P33302) - Pleiotropic ABC efflux transporter of multiple drugs - Saccharomyces cerevisiae (strain ATCC 204508 / S288c) (Baker's yeast) - 15 TMS - Cell membrane / Multi-pass membrane protein
PMIDs: 7882421, 8294477, 8307980, 9046089, 9169874, 3316228, 1319843, 7840595, 8175692, 8007969, 7623800, 7565740, 7753868, 8821655, 8549828, 8985171, 8663352, 8810273, 8940170, 9115278, 9393437, 9393438, 9020838, 9559778, 9830032, 9450972, 9818966, 10601275, 10602734, 10639374, 10712705, 10734226, 10841772, 11327879, 11515543, 11758940, 11422371, 11602584, 11321575, 11882665, 11943786, 11875433, 12469340, 12896805, 13678835, 12496287, 12529331, 12551908, 12754197, 14562106, 12872131, 14557538, 14599467, 15047528, 15009193, 14960317, 15294907, 15707993, 15796929, 16008355, 15896930, 15836770, 16061415, 16141212, 15713640, 16487346, 17156010, 16751665, 16847258, 17316560, 17158869, 17330950, 17302805, 17287358, 17563356, 18407956
Pfam: PF01061, PF00005, PF06422

3.A.1.205.2  Drug/Sterol/Mutagen exporter, Snq2pYeastSnq2p of Saccharomyces cerevisiae (P32568)
Substrates: sterol, mutagen, drug
Protein: SNQ2 (P32568) - Protein SNQ2 - Saccharomyces cerevisiae (strain ATCC 204508 / S288c) (Baker's yeast) - 12 TMS - Membrane / Multi-pass membrane protein
PMIDs: 8437567, 8896275, 9169867, 7629127, 14562106, 17330950, 17563356, 18407956
Pfam: PF01061, PF00005, PF06422

3.A.1.205.3  Weak acid exporter, Pdr12p (exports preservative anions including propionate, sorbate and benzoate) (Mollapour et al., 2008)YeastPdr12p of Saccharomyces cerevisiae (Q02785)
Substrates: propionate, benzoate, polysorbate 40
Protein: PDR12 (Q02785) - ATP-dependent permease PDR12 - Saccharomyces cerevisiae (strain ATCC 204508 / S288c) (Baker's yeast) - 15 TMS - Cell membrane / Multi-pass membrane protein
PMIDs: 9169875, 9687494, 10419965, 10931353, 12869194, 12588995, 14562095, 14562106, 14617816, 12872131, 12734796, 15665377, 16911515, 16847258, 17509074, 17141908, 17330950, 17563356, 18800175, 18621731, 18407956
Pfam: PF01061, PF00005, PF06422

3.A.1.205.4  Multidrug resistance protein, Cdr1 (confers resistance to cycloheximide and antifungal agents such as azoles and terbinafine) (Holmes et al., 2006; Schuetzer-Muehlbauer et al., 2003); also, transports phospholipids (Shukla et al., 2007). It is the major fluconazole efflux system in fluconazole-resistant C. albicans (Holmes et al., 2008; Basso et al., 2010).
Example: Cdr1 of Candida albicans (P43071) [Yeast]
Substrates: terbinafine, cycloheximide, azole, xenobiotic, antifungal agent
Protein: CDR1 (P43071) - Multidrug resistance protein CDR1 - Candida albicans (Yeast) - 13 TMS - Membrane / Multi-pass membrane protein
PMIDs: 7614555
Pfam: PF01061, PF00005, PF06422

3.A.1.205.5  Multidrug resistance protein, Cdr2 (confers resistance to azole and other antifungal agents/terbinafine, amorolfine, aspofungin, etc. as well as a variety of metabolic inhibitors) (Schuetzer-Muehlbauer et al., 2003; Basso et al., 2010).
Example: Cdr2 of Candida albicans (P78595) [Yeast]
Substrates: 1H-pyrrole, terbinafine, caspofungin, amorolfine, antifungal agent
Protein: CDR2 (P78595) - Multidrug resistance protein CDR2 - Candida albicans (strain SC5314 / ATCC MYA-2876) (Yeast) - 11 TMS - Membrane / Multi-pass membrane protein
PMIDs: 9043118
Pfam: PF01061, PF00005, PF06422

3.A.1.205.6  Multidrug resistance protein, CnAFR1 (confers resistance to azole antifungal drugs including fluconazole) (Posteraro et al., 2003)FungiCnAFR1 of Cryptococcus neoformans (Q8X0Z3)
Substrates: 1H-pyrrole, fluconazole
Protein: Q8X0Z3 - CNAFR1 aka CDR1 aka AFR1 - Cryptococcus neoformans (Filobasidiella neoformans) - 14 TMS - Membrane / Multi-pass membrane protein
PMIDs: 12519188
Pfam: PF01061, PF00005, PF06422

3.A.1.205.7  The multidrug resistance protein, AtrB (confers resistance to all major classes of fungicides as well as natural toxic compounds substrates include: anilinopyrimidine, benzimidazole, phenylpyrrole, phenylpyridylamine, strobirulin, azoles, dicarboximides, quintozene, acriflavin, and rhodamine 6G as well as natural toxins such as camptothecin (an alkaloid) and the stilbene phytoalexin, resveratrol) (Andrade et al., 2000). FungiAtrB of Aspergillus nidulans (P78577)
Substrates: rhodamine 6G, 3,6-diamino-10-methylacridinium chloride, 1H-pyrrole, camptothecin, 1H-benzimidazole, pentachloronitrobenzene, anilinopyrimidine fungicide, dicarboximide, fungicide
Protein: P78577 - AtrB - Aspergillus nidulans - 11 TMS - Cell membrane / Lipid-anchor
PMIDs: 9180695, 10931903
Pfam: PF01061, PF00005, PF06422

3.A.1.205.8  The multidrug resistance protein, Pdr11p, mediates sterol uptake by promoting movement of sterols from the plasma membrane to the endoplasmic reticulum where esterification occurs (Li and Prinz, 2004).YeastPdr11p of Saccharomyces cerevisiae (P40550)
Substrates: sterol, drug
Protein: PDR11 (P40550) - ATP-dependent permease PDR11 - Saccharomyces cerevisiae (strain ATCC 204508 / S288c) (Baker's yeast) - 13 TMS - Membrane / Multi-pass membrane protein
PMIDs: 9169870, 7629127, 12077145, 16847258
Pfam: PF01061, PF00005, PF06422

3.A.1.205.9  The plasma membrane Cd2+/Pb2+ efflux pump (heavy metal resistance pump), PDR8 (present in root hair and epidermal cells; it may export a broad range of substrates) (Kim et al., 2007)PlantsPDR8 of Arabidopsis thaliana (Q9XIE2)
Substrates: cadmium(2+), lead(2+), salicylate, salicylate, glucosinolate, quercetin, phytoalexin
Protein: ABCG36 (Q9XIE2) - ABC transporter G family member 36 - Arabidopsis thaliana (Mouse-ear cress) - 15 TMS - Cell membrane / Multi-pass membrane protein
PMIDs: 11130712, 14593172, 12430018, 15308754, 16506311, 16732289, 16473969, 16415066, 16618929, 17586839, 17317660, 17355438, 17651370, 18299247, 19000165, 19376835, 19095898
Pfam: PF01061, PF00005, PF08370

3.A.1.205.10  Pleiotropic drug resistance (PDR) exporter, PDR12 (function as a pump to exclude Pb2+ ions and/or Pb2+- containing toxin compounds) (Lee et al., 2005)PlantsPDR12 of Arabidopsis thaliana (Q9M9E1)
Substrates: lead(2+), (+)-abscisic acid, drug
Protein: ABCG40 (Q9M9E1) - ABC transporter G family member 40 - Arabidopsis thaliana (Mouse-ear cress) - 15 TMS - Cell membrane / Multi-pass membrane protein
PMIDs: 11130712, 12430018, 14526118, 15923333, 16506311, 18299247, 19245862
Pfam: PF01061, PF00005, PF08370

3.A.1.205.11  The brefeldin resistance protein, Bfr1, (also exports actinomycin D, cerulenin, and cytochalasin B) (Turi and Rose, 1995; Nagao et al., 1995).YeastBfr1 of Schizosaccharomyces pombe (P41820)
Substrates: actinomycin D, cerulenin, brefeldin A
Protein: bfr1 (P41820) - Pleiotropic ABC efflux transporter of multiple drugs bfr1 - Schizosaccharomyces pombe (strain 972 / ATCC 24843) (Fission yeast) - 13 TMS - Membrane / Multi-pass membrane protein
PMIDs: 7883711, 7646493, 11859360, 18257517
Pfam: PF01061, PF00005, PF06422

3.A.1.205.12  The plasma membrane Pdr10, a negative regulator for incorporation of Pdr12 (TC# 3.A.1.205.3) into detergent-resistant membranes, a novel role for members of the ABC transporter superfamily (Rockwell et al., 2009) (most like 3.A.1.205.1; 67% identity).
Example: PDR10 of Saccharomyces cerevisiae (P51533) [Yeast]
Protein: PDR10 (P51533) - ATP-dependent permease PDR10 - Saccharomyces cerevisiae (strain ATCC 204508 / S288c) (Baker's yeast) - 15 TMS - Membrane / Multi-pass membrane protein
PMIDs: 8896263, 9169874
Pfam: PF01061, PF00005, PF06422

3.A.1.205.13  The putative sterol uptake transporter, Aus1 (also protects against antifungal azoles such as fluconazole and itraconazole; (Nakayama et al., 2007).
Example: Aus1 of Candida glabrata (Q6FUR1) [Yeast]
Substrates: 1H-pyrrole, itraconazole, fluconazole, sterol
Protein: Q6FUR1 - ABC transporter - Candida glabrata (Yeast) - 13 TMS

3.A.1.205.15  Anaerobically-induced AusI. Specifically stimulated by phosphatidylserine in proteoliposomes. May translocate cholestrol and derivatives (Marek et al., 2011).
Example: AusI of Saccharomyces cerevisiae (Q08409) [Yeast]
Substrates: cholesterol
Protein: AUS1 (Q08409) - ATP-dependent permease AUS1 - Saccharomyces cerevisiae (strain ATCC 204508 / S288c) (Baker's yeast) - 13 TMS - Membrane / Multi-pass membrane protein
PMIDs: 9169874, 12077145
Pfam: PF01061, PF00005, PF06422

3.A.1.205.16  ABCG32/PEC1 transporter. Required for plant cuticle production (Bessire et al. 2011).
Example: ABCG32/PEC1 of Arabidopsis thaliana [Plants]
Substrates: non-polar lipid
Protein: ABCG32 (O81016) - ABC transporter G family member 32 - Arabidopsis thaliana (Mouse-ear cress) - 15 TMS - Membrane / Multi-pass membrane protein

3.A.1.205.17  ABC transporter, PDR1. Secretes phytohormones such as strigolactones that regulate plant shoot architecture and stimulate germination (Kretzschmar et al. 2012).
Example: PDR1 of Petunia hybrida [Plants]
Substrates: strigolactone, plant hormone, drug
Protein: PDR1 (H6WS94) - Pleiotropic drug resistance protein 1 - Petunia hybrida (Petunia) - 16 TMS

3.A.1.205.18  The monolignol (p-coumaryl alcohol) transporter, ABCG29. May also transport various phenolic compounds and glucosinolates (Alejandro et al. 2012). Reported to be required for normal meiotic double strand DNA break formation resulting from interaction with SPO11-1 (De Muyt et al. 2007).
Example: ABCG29 of Arabidopsis thaliana [Plants]
Substrates: 3,6-diamino-10-methylacridinium chloride, glucosinolate
Protein: ABCG29 (Q94A18) - ABC transporter G family member 29 - Arabidopsis thaliana (Mouse-ear cress) - 15 TMS - Membrane / Multi-pass membrane protein

3.A.1.205.19  Small molecule transporter, ABCG10. Poorly expressed in an lrrB mutant (Sugden et al. 2010).
Example: ABCG10 of Dictyostelium discoideum [Slime molds]
Substrates: molecule
Protein: abcG10 (Q54CG0) - ABC transporter G family member 10 - Dictyostelium discoideum (Social amoeba) - 13 TMS - Membrane / Multi-pass membrane protein

3.A.1.205.20  TUR2 transporter. May be a general defense protein. Involved in turion (dormant buds) formation. Confers resistance to the diterpenoid antifungal agent sclareol (van den Brûle et al. 2002). Induced by abiotic stresses such as cold-stress, cycloheximide and sodium chloride (NaCl). Induction by abscisic acid (ABA) is repressed by cytokinin such as kinetin (Crouzet et al. 2006).
Example: TUR2 of Spirodela polyrrhiza [Plants (Aquaphytes)]
Substrates: sclareol
Protein: TUR2 (O24367) - Pleiotropic drug resistance protein TUR2 - Spirodela polyrhiza (Giant duckweed) (Lemna polyrhiza) - 14 TMS - Cell membrane / Multi-pass membrane protein

3.A.1.205.21  ABC1 transporter. Excretes secondary metabolites such as terpenes. Involved in both constitutive and jasmonic acid-dependent induced defense. Confers some resistance to sclareol and B.cinerea (Stukkens et al. 2005). Induced by terpenes such as sclareolide and sclareol, and by some phytohormones such as jasmonic acid (JA) and ethylene. Strongly induced by compatible pathogens such as the fungus B. cinerea, and the bacteria P. syringae pv tabaci, as well as by non pathogenic bacteria such as P. fluorescens, and P. marginalis pv marginalis (Grec et al. 2003).
Example: ABC1 of Nicotiana plumbaginifolia 3.A.1.206: The a-Factor Sex Pheromone Exporter (STE) Family (ABCB) [Plants]
Substrates: terpene, sclareol, metabolite
Protein: PDR1 (Q949G3) - Pleiotropic drug resistance protein 1 - Nicotiana plumbaginifolia (Leadwort-leaved tobacco) (Tex-Mex tobacco) - 16 TMS - Cell membrane / Multi-pass membrane protein

3.A.1.205.22  Plasma membrane ABC family G member 39 (ABCG39; PDR11) paraquot uptake transporter of 1454 aas and 12 - 16 TMSs. Also called pleiotropic drug resistance protein, PDR11 or PDR13 (Fujita and Shinozaki 2014). It may export a variety of xenobiotics (Lefèvre and Boutry 2018).
Example: PDR11 of Arabidopsis thaliana [Eukaryota, Viridiplantae]
Substrates: paraquat, xenobiotic, drug
Protein: ABCG39 (Q7PC84) - ABC transporter G family member 39 - Arabidopsis thaliana (Mouse-ear cress) - 16 TMS - Membrane / Multi-pass membrane protein

3.A.1.205.23  AbcG34 of 1453 aas and 12 TMSs. Secretes a major phytoalexin, camalexin, which on the leaf surface protects the plant against necrotophic pathogens (Khare et al. 2017). Also protects against the antifungal agent, sclareol. AtABCG34 expression was induced by Abrassicicola inoculation as well as by methyl-jasmonate, a defense-related phytohormone, and AtABCG34 was polarly localized at the external face of the plasma membrane of epidermal cells of leaves and roots (Khare et al. 2017). Probably transports a variety of alkaloids v(Lefèvre and Boutry 2018).
Example: AbcG34 of Arabidopsis thaliana (Mouse-ear cress) [Eukaryota, Viridiplantae]
Substrates: sclareol, camalexin, alkaloid, phytoalexin
Protein: ABCG34 (Q7PC87) - ABC transporter G family member 34 - Arabidopsis thaliana (Mouse-ear cress) - 14 TMS - Membrane / Multi-pass membrane protein

3.A.1.205.24  Multidrug resistance (MDR) exporter, (Np)AbcG5/PDR5 of 1498 aas and 12 TMSs. NpABCG5/NpPDR5 is barely expressed in leaf tissues under normal conditions, but its expression is induced by the biotic stress hormone methyl jasmonate, or when tissues are wounded or chewed by an insect. NpABCG5/NpPDR5 confers resistance to the herbivore Manduca sexta (Toussaint et al. 2017).
Example: PDR5 of Nicotiana plumbaginifolia (Leadwort-leaved tobacco) (Tex-Mex tobacco) [Eukaryota, Viridiplantae]
Substrates: iron cation, drug
Protein: I6XGC6 - Pleiotropic drug resistance transporter 5 - Nicotiana plumbaginifolia (Leadwort-leaved tobacco) - 15 TMS

3.A.1.205.25  Plasma membrane ABCG1 or PDR1a of 1434 aas and 12 TMSs. 85% identical to TC# 3.A.1.205.21. PDR1 secretes plastid-produced diterpene(s) that are the antimicrobial compounds active in preinvasion defense, as well as the sesquiterpenoid, capsidiol, the major phytoalexin produced by Nicotiana and Capsicum species. Capsidiol is produced in plant tissues attacked by pathogens and plays a major role in postinvasion defense by inhibiting pathogen growth (Shibata et al. 2016). This protein and ABCG2/PDR2, a close paralogue, export the same compounds and are essential for resistance to the potato late blight pathogen Phytophthora infestans. Thus, ABCG1/2 are involved in the export of both antimicrobial diterpene(s) for preinvasion defense and capsidiol for postinvasion defense against P. infestans.
Example: PDR1 of Nicotiana benthamiana (wild tobacco) [Eukaryota, Viridiplantae]
Substrates: capsidiol, sesquiterpenoid, diterpene
Protein: BAR94041 - BAR94041.1 PDR-type ACB transporter - Nicotiana benthamiana - 13 TMS

3.A.1.205.26  ABC transporter, AtrB or BcatrB, that catalyzes efflux of fungitoxic compounds including the phytoalexin, camalexin. Camalexin also induces its synthesis (Stefanato et al. 2009).
Example: AtrB of Botryotinia fuckeliana (Noble rot fungus) (Botrytis cinerea) [Eukaryota, Fungi]
Substrates: camalexin, phytoalexin
Protein: Q9UW03 - ABC transporter - Botryotinia fuckeliana (Noble rot fungus) - 13 TMS

3.A.1.205.27  Multidrug resistance efflux pump of 1567 aas and 12 TMSs. Probably exports many drugs including griseofulvin, itraconazole, terbinafine and amphotericin B (Martins et al. 2016).
Example: MDR of Trichophyton rubrum (Athlete's foot fungus)
Substrates: drug
Protein: MDR1 (F2SHL1) - ABC multidrug transporter MDR1 - Trichophyton rubrum (strain ATCC MYA-4607 / CBS 118892) (Athlete's foot fungus) - 11 TMS

3.A.1.205.28  ABCG30 or PDR2 of 1400 aas and 12 TMSs in a C-M-C-M domain arrangement. Responds to abiotic stresses such as heavy metals (Cd2+, Pb2+, etc), and is regulated by hormones related to pathogenic defenses (Crouzet et al. 2006) . It may be a heavy metal efflux pump, but may also transport abscisic acid, influencing developmental processes, including seed and bud dormancy, the control of organ size and stomatal closure (Lefèvre and Boutry 2018). This system may be a biomarkers responding to abiotic (heavey metal ion) stress (Zhang et al. 2022).
Example: PDR2 of Arabidopsis thaliana (Mouse-ear cress) [Eukaryota, Viridiplantae]
Substrates: cadmium(2+), lead(2+), 2-cis-abscisic acid
Protein: ABCG30 (Q8GZ52) - ABC transporter G family member 30 - Arabidopsis thaliana (Mouse-ear cress) - 11 TMS - Membrane / Multi-pass membrane protein

3.A.1.205.29  ABCG37 (PDR9; PDR12, ETA4, PIS1) of 1450 aas and 12 TMSs in a CMCM domain arrangement where each M domain contains 6 TMSs. It confers resistance to auxinic herbicides (Ito and Gray 2006) and contributes oxygenated coumarins to root exudates (Ziegler et al. 2017). It responds to abiotic stresses such as heavy metals (Cd2+ and lead) and is regulated by pathogenic defense hormones (Kim et al. 2007). It probably exports a wide range of compounds including monolignols (Lefèvre and Boutry 2018) and Indole butyric acid (IBA), a precursor of indole acetic acid (IAA) (Damodaran and Strader 2019). Fe deficiency induces the secretion of coumarin compounds by Arabidopsis roots, and the ABCG37 ABC transporter is required for this secretion; these compounds improved plant Fe nutrition (Fourcroy et al. 2014).
Example: ABCG37 of Arabidopsis thaliana (Mouse-ear cress) [Eukaryota, Viridiplantae]
Substrates: cadmium(2+), indole-3-butyric acid, coumarins, cadmium coordination entity, monolignol, herbicide
Protein: ABCG37 (Q9LFH0) - ABC transporter G family member 37 - Arabidopsis thaliana (Mouse-ear cress) - 12 TMS - Membrane / Multi-pass membrane protein

3.A.1.205.30  Multidrug exporter, AtrF, of 1547 aas and 14 TMSs in a CMCM domain order with a 6 + 6 +2 TMS arrangement. It is a pleiotropic efflux pump that confers resistance to azoles such as fluconazole, voriconazole, and itraconazole (Meneau et al. 2016; Li et al. 2017).
Example: AtrF of Neosartorya fumigata (Aspergillus fumigatus) [Eukaryota, Fungi]
Protein: atrF (Q4WDD4) - ABC multidrug transporter atrF - Aspergillus fumigatus (strain ATCC MYA-4609 / CBS 101355 / FGSC A1100 / Af293) (Neosartorya fumigata) - 15 TMS - Cell membrane / Multi-pass membrane protein

3.A.1.205.31  Pdr18 ABC pump of 1333 aas and 12 TMSs in a C-M-C-M domain arrangement. It functions to insert sterols such as ergosterol into the membrane, and Pdr18-mediated multistress resistance is linked to the status of plasma membrane lipid environment related with ergosterol content and the associated plasma membrane properties (Godinho et al. 2018).
Example: Pdr18 of Saccharomyces cerevisiae [Eukaryota, Fungi]
Substrates: ergosterol, steroid
Protein: PDR18 (P53756) - ABC transporter ATP-binding protein/permease PDR18 - Saccharomyces cerevisiae (strain ATCC 204508 / S288c) (Baker's yeast) - 10 TMS - Membrane / Multi-pass membrane protein

3.A.1.205.32  MDR exporter, TmrMDR3, of 1503 aas and 12 TMSs in a C-M-C-M domain arrangement. Four ABC transporters (TruMDR1, TruMDR2, TruMDR3, and TruMDR5) and a second MFS transporter (TruMFS2) proved to be able to operate as azole efflux pumps. Milbemycin oxime inhibited only TruMDR3. TruMDR3 transports voriconazole (VRC) and itraconazole (ITC), while TruMDR2 transports only ITC. Disruption of TruMDR3 abolished resistance to VRC and reduced its resistance to ITC (Monod et al. 2019).
Example: TmrMDR3 of Trichophyton rubrum [Eukaryota, Fungi]
Substrates: itraconazole, voriconazole, azole
Protein: MDR3 (F2SG60) - ABC multidrug transporter MDR3 - Trichophyton rubrum (strain ATCC MYA-4607 / CBS 118892) (Athlete's foot fungus) - 13 TMS - Cell membrane / Multi-pass membrane protein

3.A.1.205.33  ABC transporter C family member 4, ABCC4, of 1495 aas and 17 TMSs in a 5 + 6 (2 + 2 + 2) + 6 (2 + 2 + 2 TMS arrangement (M + M + C + M + C overall domain order). In Crocus sativus, it transports, in saffrom stigmas, crocins, a mixture of apocarotenoid glycosides (Demurtas et al. 2020). Apocarotenoids are carotenoid derivatives produced by the nonenzymatic or enzymatic cleavage of carotenoids, followed by different enzymatic modifications. In plants, apocarotenoids play various roles, such as attraction of pollinators and seeds dispersal, defense against pathogens and herbivores, protection against photo-oxidative stresses, stimulation and inhibition of plant growth and regulation of biological processes in the case of phytohormones abscisic acid and strigolactones. While carotenoids are in general plastid-localized metabolites, apocarotenoids can reach different final destinations inside or outside the cell (Demurtas et al. 2020). ABCC4
Example: 3.A.1.206: The a-Factor Sex Pheromone Exporter (STE) Family (ABCB) [Eukaryota, Viridiplantae, ABCC4 of Dendrobium catenatum]
Substrates: deoxycoformycin
Protein: cns4 (G3JF11) - ABC-type transporter cns4 - Cordyceps militaris (strain CM01) (Caterpillar fungus)

3.A.1.205.34  ABCG39 K+ transporter, TPK1 or ABCG39 of 1423 aas and 12 TMSs in a 6 + 6 TMS arrangement.
Example: Eukaryota Viridiplantae, Streptophyta ABCG39 of Euphorbia lathyris 3.A.1.206: The a-Factor Sex Pheromone Exporter (STE) Family (ABCB)
Substrates: potassium(1+)
Protein: XCX09724.1 - ABCG39 transporter - Euphorbia lathyris - 13 TMS

3.A.1.205.35  
Substrates: drug
Protein: abcA (Q4WR59) - ABC multidrug transporter A-1 - Aspergillus fumigatus (strain ATCC MYA-4609 / CBS 101355 / FGSC A1100 / Af293) (Neosartorya fumigata)

3.A.1.205.36  
Substrates: fungicide
Protein: O74637

Subfamily 3.A.1.206: The a-Factor Sex Pheromone Exporter (STE) Family (ABCB)

3.A.1.206.1  a-Factor sex pheromone exporter (Ste6)YeastSte6 of Saccharomyces cerevisiae
Substrates: sex hormone
Protein: STE6 (P12866) - Alpha-factor-transporting ATPase - Saccharomyces cerevisiae (strain ATCC 204508 / S288c) (Baker's yeast) - 13 TMS - Membrane / Multi-pass membrane protein
PMIDs: 2569166, 2686977, 8196765, 3517872, 1935899, 8045256, 8662764, 12872131, 16847258
Pfam: PF00664, PF00005

3.A.1.206.2  Mating factor M secretion protein, Mam1 of 1336 aas and 13 predicted TMSs. Mam1 ABC protein is a promiscuous peptide transporter that can accommodate globular proteins of a relatively large size being capable of exporting a mating factor M- GFP fusion protein (Kjaerulff et al. 2005).
Example: (functions unknown; ABC-type ATPases have not been identified.) [Eukaryota, Fungi, Mam1 of Schizosaccharomyces pombe, 3.A.1.207: The Eukaryotic ABC3 (E-ABC3) Family]
Substrates: M-factor
Protein: mam1 (P78966) - Mating factor M secretion protein mam1 - Schizosaccharomyces pombe (strain 972 / ATCC 24843) (Fission yeast) - 13 TMS - Membrane / Multi-pass membrane protein

3.A.1.206.30  
Substrates: itraconazole, fluconazole, voriconazole, azole

Subfamily 3.A.1.207: The Eukaryotic ABC3 (E-ABC3) Family

3.A.1.207.1  The hypothetical protein, HP (1209aas; 10TMSs:1+6+3; 2-4 are homologous to 8-10; the FtsX domain) (P. tetraurelia has at least 5 paralogues.)CiliatesHP of Paramecium tetraurelia (M) (A0ECD9)
Proteins: GSPATT00025693001 (A0ECD9) - Chromosome undetermined scaffold_89, whole genome shotgun sequence - Paramecium tetraurelia. - Paramecium tetraurelia - 10 TMS - Host nucleus; GSPATT00025692001 (A0ECD8) - FtsX domain-containing protein - Paramecium tetraurelia - 10 TMS; GSPATT00029791001 (A0BKU3) - ABC transporter domain-containing protein - Paramecium tetraurelia; GSPATT00022829001 (A0E2Z0) - ABC transporter domain-containing protein - Paramecium tetraurelia; GSPATT00008414001 (A0CMB8) - ABC transporter domain-containing protein - Paramecium tetraurelia
PMIDs: 17086204
Pfam: PF02687

3.A.1.207.2  Putative permeases; Duf214 protein (1234aas; 10TMSs: 1+6+3; 2-4 are homologous to 8-10 (the FtsX domain))CiliatesPutative permease of Tetrahymena thermophila (M) (Q22NS1)
Protein: TTHERM_00197780 (Q22NS1) - Permease, putative family protein - Tetrahymena thermophila SB210 - 10 TMS - Membrane / Multi-pass membrane protein
Pfam: PF02687

3.A.1.207.3  Hypothetical protein, HP (1465aas; 8TMSs:1+6+1) (D. discoideum has several paralogues)Slime moldHP of Dictyostelium discoideum (M) - Q8ST07
Protein: DDB_G0274975 (Q8ST07) - Similar to Leishmania major. Hypothetical 122.4 kDa protein - Dictyostelium discoideum (Slime mold). - Dictyostelium discoideum (Slime mold) - 11 TMS - Membrane / Multi-pass membrane protein
PMIDs: 12097910, 15875012
Pfam: PF02687

3.A.1.207.4  Hypothetical protein, HP, 1129aas (homologous are found in many unicellular eukaryotes)
Example: HP of Entamoeba histolytica (M) (C4LT38) [Amoeba]
Protein: C4LT38 - Putative uncharacterized protein - Entamoeba histolytica HM-1:IMSS - 10 TMS - Peroxisome membrane / Single-pass type II membrane protein
PMIDs: 15729342
Pfam: PF02687

3.A.1.207.5  Putative uncharacterized ABC exporter with two constituents, a membrane porter with 10 TMSs in a 1 + 3 + 2 + 1 + 3 TMS arrangement, typical of a full length ABC3 porter, and an ATPase encoded by the adjacent gene. This is the first example of this type of protein, belonging to this ABC subfamily, in a prokaryote.
Example: ABC porter of Candidatus Heimdallarchaeota archaeon LC_3 (marine sediment metagenome) [Archaea, Candidatus Heimdallarchaeota]
Proteins: OLS18415 - OLS18415.1 hypothetical protein HeimC3_49400 - Candidatus Heimdallarchaeota archaeon LC_3 - 10 TMS; OLS18414 - OLS18414.1 putative ABC transporter ATP-binding protein - Candidatus Heimdallarchaeota archaeon LC_3

3.A.1.207.6  ABC3-type exporter. The membrane component (M) has 1157 aas and 10 TMSs in a 1 + 3 + 2 + 1 + 3 TMS arrangement. An ATPase gene does not occur adjacent to or near the M protein.
Example: ABC3 protein of Stylonychia lemnae [Eukaryota, Ciliophora]
Protein: CDW87038 - CDW87038.1 family protein - Stylonychia lemnae - 10 TMS

3.A.1.207.7  ABC3 exporter with two proteins and possibly an auxiliary subunit, TC# 9.B.323.3.1 (TXT58066). The membrane protein (M) has 968 aas and 10 TMSs in a 1 + 3 + 2 + 1 + 3 TMS arrangement.
Example: ABC3 exporter of Candidatus Lokiarchaeota archaeon (marine sediment metagenome) TXT58065, M TXT58064, C [Archaea, Candidatus Lokiarchaeota]
Proteins: TXT58065 - TXT58065.1 conserved membrane protein of unknown function - Candidatus Lokiarchaeota archaeon - 10 TMS; TXT58064 - TXT58064.1 ABC transporter - Candidatus Lokiarchaeota archaeon - 1 TMS

3.A.1.207.8  FtsX-like permease family protein of 1128 aas and 10 TMSs in a 1 + 3 + 2 + 1 + 3 TMS arrangement.
Example: FtsX of Leishmania donovani [Eukaryota, Euglenozoa]
Protein: AYU82536.1 - FtsX-like permease family, putative - Leishmania donovani - 10 TMS

3.A.1.207.9  Uncharacterized protein of 1068 aas and 10 TMSs.
Example: UP of Chondrus crispus (carragheen) [Eukaryota, Rhodophyta]
Protein: XP_005714198.1 - unnamed protein product - Chondrus crispus - 10 TMS